Serotonin receptor 2 and STAT3 signaling
Organism: Mus musculus. WikiPathways WP2079.
This pathway was inferred from Homo sapiens pathway WP733(r45035)] with a 50% conversion rate.
Classified as: neuron; serotonin signaling pathway

This pathway depicts the downstream signaling of serotonin via receptor 2A, resulting in the activation of STAT3.

Steps of the pathway (the order is not curated; it follows the arrows of the diagram):
1. serotonin -> Htr2a (Direct Regulation serotonin --+> HTR2A; 8808177 (Organ: blood vessel, CellType: neural) Stimulation of the 5-HT2A receptors by serotonin has been reported to exert an excitatory effect on neocortical neurons in rats and mice, to facilitate ischaemia-induced release of excitatory amino acids and to mediate the vasomotor constrictor component of the response of blood vessels to 5-HT. 5-HT2A receptor antagonists have, therefore, been proposed as potential protectants against the effects of cerebral ischaemia. 14654098 (Organ: hippocampal, CellType: neural) High doses of 5-HT also recruited both 5-HT2 and 5-HT3 receptors, causing an increase in the rate and amplitude of sIPSCs. cOA (1 microM), in the presence of Y 25130, failed to potentiate the 5-HT2 receptor induced enhancement of sIPSCs. 11157082 Since 5-HT enhances GABA release ( Liu and Alreja 1997 ), 5-HT2A receptor blockade of clozapine may directly reduce pallidal GABA release. 10431683 Mirtazapine is an atypical antidepressant with alpha 2 adrenergic antagonist and serotonin 5-HT2 and 5-HT3 receptor-blocking activity. 8627578 Neomycin (3 mM) inhibited maximal 5-HT-induced contraction by approximately 50% without inhibiting [3H]5-HT binding to 5-HT2A receptors. 9016798 (Tissue: crypt) Superfusing 5-HT (10 microM) in the bath solution increased both K+ and Cl- currents, which were antagonized by the presence of ketanserin (1 microM), a selective 5-HT2A antagonist, in the bath solution. 9272731 (Tissue: mesangia) The L-type channel blocker verapamil, however, dose-dependently (0.1-10 microM) and specifically inhibited 5-HT-elicited Ca2+ signals by interference with binding of 5-HT to 5-HT2A receptors. 5-HT-mediated Ca2+ release was reduced by 80% when protein kinase C was activated by the phorbolester TPA (0.1 microM).; PMID 8808177, 14654098, 11157082, 10431683, 8627578, 9016798, 9272731)
2. Htr2a is required for Gnaq (DirectRegulation HTR2A --+> GNAQ; 9439849 (Organ: hypothalamic, Tissue: cortex) These results suggest that fluoxetine gradually increases the G-protein coupling of 5-HT2A/2C receptors without altering the levels of Gq- or G11-proteins. 12721328 (Organ: hypothalamic, Tissue: cortex, CellType: neural) These fluoxetine-induced changes in 5-HT2A receptor signaling occur without changing the levels of Galphaq or RGS4 proteins.; PMID 9439849, 12721328)
3. Htr2a is linked to Jak2 (Binding HTR2A ---- JAK2; 9169451 The blot showing 5-HT 2A receptor-Jak2 kinase association (Fig. 3 A ) was stripped and reprobed with anti-STAT3 antibody.; PMID 9169451)
4. Gnaq is required for Jak2 (dashed line; Regulation GNAQ --+> JAK2; 15640156 (CellLineName: COS-7) Indeed, transfection of a constitutively activated mutant of Galpha(q) (Q209L) in COS-7 cells demonstrated that Galpha(q) is able to associate and activate JAK2.; PMID 15640156)
5. Jak2 is required for Stat3 (Prot Modification JAK2 --+> STAT3; 15156153 Hes proteins associate with JAK2 and STAT3, and facilitate complex formation between JAK2 and STAT3, thus promoting STAT3 phosphorylation and activation. 15688010 Tkip also inhibited constitutive (DU145) and IL-6-induced (LNCaP) activation of STAT3, consistent with the fact that STAT3 activation is mediated by JAK2. 11708838 (Organ: heart, CellLineName: IPC) The results demonstrated extensive phosphorylation of JAK2 and STAT3 in the IPC hearts which was almost completely abolished by an inhibitor of JAK2, AG490. 15155836 (Organ: kidney, CellLineName: 293) Inhibition of c-Src and Janus kinase 2 and 3 activities abolished STAT3 activation induced by Galpha14QL, but no physical association between Galpha14QL and c-Src could be detected by coimmunoprecipitation. 15650183 (Organ: liver) Using a series of inhibitors and dominant negative mutants, we show that HCV-induced activation of STAT-3 is mediated by oxidative stress and influenced by the activation of cellular kinases, including p38 mitogen-activated protein kinase, JNK, JAK-2, and Src. 15151905 (Tissue: endothelial) IL-6 treatment increased the phosphorylation of JAK2, an upstream activator of STAT3. 10891587 (Organ: brain, Tissue: glia, CellType: neural) The PSD fraction also had a janus kinase 2 (Jak2)-like molecule, Jak2, believed to phosphorylate Stat3.; PMID 15156153, 15688010, 11708838, 15155836, 15650183, 15151905, 10891587)

Gene products (4): Htr2a, Jak2, Gnaq, Stat3

Small molecules: serotonin

Notes on components:
- Htr2a: 5-hydroxytryptamine (serotonin) receptor 2A
- Jak2: Janus kinase 2
- Gnaq: guanine nucleotide binding protein, alpha q polypeptide
- Stat3: signal transducer and activator of transcription
References:
- Butts DA et al. (2001) The information content of spontaneous retinal waves. J Neurosci. PMID 11157082
- Boyarsky BK et al. (1999) Sexual functioning in depressed outpatients taking mirtazapine. Depress Anxiety. PMID 10431683
- Cox DA et al. (1996) Neomycin selectively inhibits 5-hydroxytryptamine-induced contraction in the guinea pig trachea. J Pharmacol Exp Ther. PMID 8627578
- Guillet-Deniau I et al. (1997) Identification and localization of a skeletal muscle secrotonin 5-HT2A receptor coupled to the Jak/STAT pathway. J Biol Chem. PMID 9169451
- Lo RK et al. (2004) Signal transducer and activator of transcription 3 activation by the delta-opioid receptor via Galpha14 involves multiple intermediates. Mol Pharmacol. PMID 15155836
- Kamakura S et al. (2004) Hes binding to STAT3 mediates crosstalk between Notch and JAK-STAT signalling. Nat Cell Biol. PMID 15156153
- Murata S et al. (2000) Occurrence of a transcription factor, signal transducer and activators of transcription 3 (Stat3), in the postsynaptic density of the rat brain. Brain Res Mol Brain Res. PMID 10891587
- Hattori R et al. (2001) Role of STAT3 in ischemic preconditioning. J Mol Cell Cardiol. PMID 11708838
- Ni CW et al. (2004) Interleukin-6-induced JAK2/STAT3 signaling pathway in endothelial cells is suppressed by hemodynamic flow. Am J Physiol Cell Physiol. PMID 15151905
- Waris G et al. (2005) Hepatitis C virus (HCV) constitutively activates STAT-3 via oxidative stress: role of STAT-3 in HCV replication. J Virol. PMID 15650183
- Imada-Shirakata Y et al. (1997) Serotonin activates electrolyte transport via 5-HT2A receptor in rat colonic crypt cells. Biochem Biophys Res Commun. PMID 9016798
- Ferrand A et al. (2005) A novel mechanism for JAK2 activation by a G protein-coupled receptor, the CCK2R: implication of this signaling pathway in pancreatic tumor models. J Biol Chem. PMID 15640156
- Piera MJ et al. (1995) Lack of efficacy of 5-HT2A receptor antagonists to reduce brain damage after 3 minutes of transient global cerebral ischaemia in gerbils. Fundam Clin Pharmacol. PMID 8808177
- Goppelt-Struebe M et al. (1997) Mechanisms of serotonin-induced Ca2+ responses in mesangial cells. Naunyn Schmiedebergs Arch Pharmacol. PMID 9272731
- Li Q et al. (1997) Fluoxetine gradually increases [125I]DOI-labelled 5-HT2A/2C receptors in the hypothalamus without changing the levels of Gq- and G11-proteins. Brain Res. PMID 9439849
- Flowers LO et al. (2005) A SOCS-1 peptide mimetic inhibits both constitutive and IL-6 induced activation of STAT3 in prostate cancer cells. Oncogene. PMID 15688010
- Damjanoska KJ et al. (2003) Chronic fluoxetine differentially affects 5-hydroxytryptamine (2A) receptor signaling in frontal cortex, oxytocin- and corticotropin-releasing factor-containing neurons in rat paraventricular nucleus. J Pharmacol Exp Ther. PMID 12721328
- Dougalis A et al. (2004) The sleep inducing brain lipid cis-oleamide (cOA) does not modulate serotonergic transmission in the CA1 pyramidal neurons of the hippocampus in vitro. Neuropharmacology. PMID 14654098